Pathway figure: Deregulated pathways and genes correlated with regeneration and neural features
Paper: Dissecting the Effect of a 3D Microscaffold on the Transcriptome of Neural Stem Cells with Computational Approaches: A Focus on Mechanotransduction. Federica Rey, et al. Int J Mol Sci. 2020 Sep;21(18):6775. PMC7555048, F7

Caption: Deregulated pathways and genes correlated with regeneration and neural features. (A) KEGG analysis highlighted 48 deregulated pathways for regenerative processes. (B,C) Pathview of neurotrophins signaling pathway and axon guidance, respectively. In red, upregulated genes are shown, whereas in green, downregulated ones are shown. (D) KEGG analysis of neural features highlighted 10 deregulated pathways. The y-axis represents the name of the pathway, the x-axis represents the Rich factor, dot size represents the number of different genes, and the color indicates the adjusted p-value.
